Olfr60 (MGI:MGI:1333881)
Organism: Mus musculus
Type: Gene Ontology causal activity model

Annotated activities:
- Or13a27 acts causally upstream of or within G protein-coupled receptor signaling pathway [PMID 14611657]
- Or13a27 acts causally upstream of or within sensory perception of smell [PMID 14611657]
- Or13a27 has olfactory receptor activity [PMID 14611657]
Other statements:
- Or13a27 (located in membrane) [PMID 14611657]